MNXR131397: reaction in the MetaNetX namespace

Reaction: GMP + D-Tryptophan methylester = 2(R)-[Guanosyl-5'-(phosphorylamino)]-3-(3-indolyl)propionic acid methyl ester + H2O
Not balanced or not checked.
Compounds:
- GMP (MNXM1101285; chebi:58115), C10H12N5O8P, charge -2, SMILES NC1=NC2=C(N=CN2[C@@H]2O[C@H](COP(=O)([O-])[O-])[C@@H](O)[C@H]2O)C(=O)N1
- D-Tryptophan methylester (MNXM164718; sabiorkM:27821)
- 2(R)-[Guanosyl-5'-(phosphorylamino)]-3-(3-indolyl)propionic acid methyl ester (MNXM165581; sabiorkM:27825)
- H2O (WATER; mnx:WATER), H2O, charge 0, SMILES [H]O[H]
EC numbers: 3

The same reaction in each source database:
- SABIO-RK 12593: H2O + 2(R)-[Guanosyl-5'-(phosphorylamino)]-3-(3-indolyl)propionic acid methyl ester = GMP + D-Tryptophan methylester
